tropinesterase
Rhea reaction RHEA:23304

Enzyme classification: EC 3.1.1.10, tropinesterase
Equation: atropine + H2O = tropate + tropine + H(+)
Left side:
- atropine [atropinium]: CHEBI:57858; formula C17H24NO3, charge 1; SMILES C[NH+]1[C@@H]2CC[C@H]1C[C@@H](OC(=O)C(CO)c1ccccc1)C2
- H2O [water]: CHEBI:15377; formula H2O, charge 0; SMILES O
Right side:
- tropate: CHEBI:17000; formula C9H9O3, charge -1; SMILES O=C([O-])C(CO)c1ccccc1
- tropine [tropinium]: CHEBI:57554; formula C8H16NO, charge 1; SMILES C[NH+]1[C@@H]2CC[C@H]1C[C@@H](O)C2
- H(+) [hydron]: CHEBI:15378; formula H, charge 1; SMILES [H+]
Reaction SMILES (left to right): C[NH+]1[C@@H]2CC[C@H]1C[C@@H](OC(=O)C(CO)C1=CC=CC=C1)C2.[H]O[H]>>O=C([O-])C(CO)C1=CC=CC=C1.C[NH+]1[C@@H]2CC[C@H]1C[C@@H](O)C2.[H+]
Status: approved, chemically balanced.
Gene Ontology function: GO:0050357 tropinesterase activity
Cross-references: MetaCyc TROPINESTERASE-RXN; KEGG R03563

Enzymes curated in Swiss-Prot (1 proteins, 1 organisms):
- Pseudomonas putida (Arthrobacter siderocapsulatus): Tropinesterase (P07383)

Literature: PMID:4435736
